EC 1.14.15.3: alkane 1-monooxygenase (BRENDA) (part 5 of 5)
Reaction: Octane + reduced rubredoxin + O2 + 2 H+ = 1-Octanol + oxidized rubredoxin + H2O

Protein in uncultured bacterium: studied in [Viggor 2015]
Application in uncultured bacterium: degradation (formation of specific bacterial communities with reduced diversity after three week incubation of seawater with heptane, hexadecane, diesel fuel or crude oil. The isolates belong to well-known oil-degrading strains from the phyla Proteobacteria and Actinobacteria, whereas the genera Pseudomonas and Rhodococcus are represented with the biggest number of strains) [Viggor 2015]

Protein in Anoxybacteroides rupiense D9: studied in [Yusoff 2020]
Natural substrates and products in Anoxybacteroides rupiense D9: n-hexadecane + 2 reduced rubredoxin + O2 + 2 H+ -> 1-hexadecanol + 2 oxidized rubredoxin + H2O [Yusoff 2020]

Protein in Acinetobacter sp. EB104: studied in [van Beilen 2006]

Protein in Mycobacteroides abscessus HXN-1000: ahpG (Q5K1Y9) (fragment) [van Beilen 2006]

Protein in Mycolicibacterium peregrinum HXN-600: ahpG (Q5K1Z0) (fragment) [van Beilen 2006]

Protein in Mycolicibacterium rhodesiae HXN-100: ahpG (Q5K1Z2) (fragment) [van Beilen 2006]

Protein in Mycolicibacterium septicum HXN-1900 / Mycolicibacterium septicum HXN-500: ahpG (Q5K1Y6) (fragment) [van Beilen 2006]

Protein in Oleomonas sagaranensis HXN-1400: ahpG (Q5K1Y7) (fragment) [van Beilen 2006]

Protein in Rhodococcus erythropolis NRRL B-16531: ahpG2 (Q5K1Y3) (fragment) [van Beilen 2006]

Protein in Sphingopyxis macrogoltabida HXN-200: ahpG3 (Q5F4D3), ahpG2 (Q5F4D6), ahpG1 (Q5F4D9) (ahpG3 (Q5F4D3): fragment CYP153A11; ahpG2 (Q5F4D6): fragment CYP153A8; ahpG1 (Q5F4D9): fragment CYP153A7) [van Beilen 2006]

Substrates and products in Thauera butanivorans ATCC 43655: butane + NADPH + H+ + O2 -> 1-butanol + NADP+ + H2O [Sayavedra-Soto 2005]

Protein in Alcanivorax dieselolei B-5: genes alkB1, alkB2, p450 and almA [Liu 2011]

Protein in Pseudomonas aeruginosa NY3: A0A097BPW7, A0A097BPZ8 (A0A097BPZ8: isoform AlkB1) [Wang 2017]

Protein in Pseudomonas putida P1: alkB (Q9WWW6) [de Sousa 2017]

Protein in Pseudomonas aeruginosa SJTD-1: studied in [Liu 2014]

References:
[van Beilen 2006] van Beilen, J.B.; Funhoff, E.G.; van Loon, A.; Just, A.; Kaysser, L.; Bouza, M.; Holtackers, R.; Roethlisberger, M.; Li, Z.; Witholt, B. Cytochrome P450 alkane hydroxylases of the CYP153 family are common in alkane-degrading eubacteria lacking integral membrane alkane hydroxylases (2006), Appl. Environ. Microbiol., 72, 59-65.
[Sayavedra-Soto 2005] Sayavedra-Soto, L.A.; Doughty, D.M.; Kurth, E.G.; Bottomley, P.J.; Arp, D.J. Product and product-independent induction of butane oxidation in Pseudomonas butanovora (2005), FEMS Microbiol. Lett., 250, 111-116.
[Liu 2011] Liu, C.; Wang, W.; Wu, Y.; Zhou, Z.; Lai, Q.; Shao, Z. Multiple alkane hydroxylase systems in a marine alkane degrader, Alcanivorax dieselolei B-5 (2011), Environ. Microbiol., 13, 1168-1178.
[Wang 2017] Wang, Y.; Nie, M.; Wan, Y.; Tian, X.; Nie, H.; Zi, J.; Ma, X. Functional characterization of two alkane hydroxylases in a versatile Pseudomonas aeruginosa strain NY3 (2017), Ann. Microbiol., 67, 459-468 .
[de Sousa 2017] de Sousa, B.G.; Oliveira, J.I.N.; Albuquerque, E.L.; Fulco, U.L.; Amaro, V.E.; Blaha, C.A.G. Molecular modelling and quantum biochemistry computations of a naturally occurring bioremediation enzyme Alkane hydroxylase from Pseudomonas putida P1 (2017), J. Mol. Graph. Model., 77, 232-239 .
[Viggor 2015] Viggor, S.; Joesaar, M.; Vedler, E.; Kiiker, R.; Paernpuu, L.; Heinaru, A. Occurrence of diverse alkane hydroxylase alkB genes in indigenous oil-degrading bacteria of Baltic Sea surface water (2015), Mar. Pollut. Bull., 101, 507-516 .
[Liu 2014] Liu, H.; Xu, J.; Liang, R.; Liu, J. Characterization of the medium- and long-chain n-alkanes degrading Pseudomonas aeruginosa strain SJTD-1 and its alkane hydroxylase genes (2014), PLoS ONE, 9, e105506 .
[Yusoff 2020] Yusoff, D.; Rahman, R.; Masomian, M.; Ali, M.; Leow, T. Newly isolated alkane hydroxylase and lipase producing geobacillus and anoxybacillus species involved in crude oil degradation (2020), Catalysts, 10, 851.